H16_B2241 regulon
Ralstonia pickettii 12J, RegPrecise 3

Biological process: Alkanesulfonates utilization
Regulator family: GntR/Others
Regulator locus tag: Rpic_4094
Regulog: H16_B2241 - Ralstonia
Regulator type: Transcription factor
Size: 6 genes in 1 operons
Method: comparative genomics reconstruction; positions are relative to the first gene's start codon

Regulated operons:
- H16_B2241-PA2298-PA2297-PA2293-PA2292-PA2296. Site: ACTTGTTATGACGAGT at -27 (score 5.9). Genes: H16_B2241 (Rpic_4094): Putative alkanesulfonate metabolism utilization regulator, GntR family; PA2298 (Rpic_4093): Putative reductase (alkanesulfonate metabolism); PA2297 (Rpic_4092): Probable ferredoxin; PA2293 (Rpic_4091): FOG: HEAT repeat protein; PA2292 (Rpic_4090): hypothetical protein; PA2296 (Rpic_4089): Alkanesulfonates ABC transporter, substrate-binding protein.
